Thermodynamics of the reactions of alkanal monooxygenase (FMN-linked) (EC 1.14.14.3), NIST TECRDB

dodecanal(aq) + FMN(reduced) + O2(aq) = dodecanoic acid(aq) + FMN(oxidized) + H2O(l)
  Mangold A.; Langerman N.; Arch. Biochem. Biophys.; 169 126 (1975). Method: calorimetry. Buffer: potassium phosphate (0.15 mol dm-3).
  - ΔH -350 kJ/mol, T 280.15 K, pH 7.0
  - ΔH -308 kJ/mol, T 298.15 K, pH 7.0